Aflatoxin B1exo-8,9-epoxide-GSH
KEGG compound C11278
Also called: 8,9-Dihydro-8-(S-glutathionyl)-9-hydroxyaflatoxin B1

Properties:
* Formula: C27H29N3O13S
* Exact mass: 635.1421
* Mol weight: 635.5965

Reactions:
* Aflatoxin B1-exo-8,9-epoxide + Glutathione <=> Aflatoxin B1exo-8,9-epoxide-GSH (R09409, EC 2.5.1.18)

Pathways:
* Metabolism of xenobiotics by cytochrome P450 (map00980)

Classification:
* Lipids > PK  Polyketides > PK10 Aflatoxins and related substances

Cross-references:
* CAS: 68385-50-2
* PubChem: 13455
* ChEBI: 2505
* LIPIDMAPS: LMPK10000005
* 3DMET: B05518
* NIKKAJI: J777.385D
